Slc27a3 (MGI:MGI:1347358)
Organism: Mus musculus
Type: Gene Ontology causal activity model

Annotated activities:
- Slc27a3 has fatty-acyl-CoA synthase activity; occurs in Leydig cell [PMID 15469937]
- Slc27a3 has long-chain fatty acid-CoA ligase activity [PMID 15464426]
- Slc27a3 acts causally upstream of or within long-chain fatty acid metabolic process [PMID 15464426]
- Slc27a3 acts causally upstream of or within not fatty acid transport (occurs in Leydig cell) [PMID 15469937]
- Slc27a3 acts causally upstream of or within acyl-CoA metabolic process (occurs in Leydig cell) [PMID 15469937]
Other statements:
- Slc27a3 (located in mitochondrion (part of Leydig cell)) [PMID 15469937]